Reaction: UDP + H(+) + stigmasteryl 3-beta-D-glucoside = UDP-alpha-D-glucose + stigmasterol
Mass and charge balanced.
Compounds:
- UDP (MNXM1102128; chebi:58223), C9H11N2O12P2, charge -3, SMILES O=C1C=CN([C@@H]2O[C@H](COP(=O)([O-])OP(=O)([O-])[O-])[C@@H](O)[C@H]2O)C(=O)N1
- H(+) (MNXM1; mnx:PROTON), H, charge 1, SMILES [H+]
- stigmasteryl 3-beta-D-glucoside (MNXM484455; chebi:68383), C35H58O6, charge 0, SMILES CC[C@H](/C=C/[C@@H](C)[C@H]1CC[C@H]2[C@@H]3CC=C4C[C@@H](O[C@@H]5O[C@H](CO)[C@@H](O)[C@H](O)[C@H]5O)CC[C@]4(C)[C@H]3CC[C@]12C)C(C)C
- UDP-alpha-D-glucose (MNXM1364019; chebi:58885), C15H22N2O17P2, charge -2, SMILES O=C1C=CN([C@@H]2O[C@H](COP(=O)([O-])OP(=O)([O-])O[C@H]3O[C@H](CO)[C@@H](O)[C@H](O)[C@H]3O)[C@@H](O)[C@H]2O)C(=O)N1
- stigmasterol (MNXM739074; chebi:28824), C29H48O, charge 0, SMILES CC[C@H](/C=C/[C@@H](C)[C@H]1CC[C@H]2[C@@H]3CC=C4C[C@@H](O)CC[C@]4(C)[C@H]3CC[C@]12C)C(C)C

The same reaction in each source database:
- MetaCyc: UDP-alpha-D-glucose + stigmasterol => UDP + stigmasterol 3-O-beta-D-glucoside + H+
- Rhea: stigmasterol + UDP-alpha-D-glucose = stigmasteryl 3-beta-D-glucoside + UDP + H(+)
- ModelSEED: Stigmasterol + UDP-GLUCOSE = UDP + 3-O-beta-D-glucopyranosylstigmasterol
- ModelSEED: UDP-glucose + Stigmasterol = UDP + 3-O-beta-D-glucopyranosylstigmasterol

Names: UDP-glucose:sterol 3-O-beta-D-glucosyltransferase; RXN-12126.c; RXN-12126.e; RXN-12126.v; RXN-12126.c.metaexp.CPD-12575; RXN-12126.e.metaexp.CPD-12575; RXN-12126.v.araexp.CPD-12575; sterol 3beta-glucosyltransferase
EC numbers: 2.4.1.173 (sterol 3beta-glucosyltransferase)
Source identifiers: MetaCyc RXN-12126, Rhea 61828, ModelSEED rxn22412, ModelSEED rxn22414, ModelSEED rxn28211, ModelSEED rxn37107, ModelSEED rxn37108, ModelSEED rxn37712
MetaNetX MNXR143828
